Left side:
- (11R)-carlactonoate: CHEBI:194504; formula C19H23O5, charge -1; SMILES CC1=C[C@H](O/C=C(\C=C\C2=C(C)CCCC2(C)C)C(=O)[O-])OC1=O
- S-adenosyl-L-methionine [S-adenosyl-L-methionine zwitterion]: CHEBI:59789; formula C15H23N6O5S, charge 1; SMILES C[S+](CC[C@H]([NH3+])C(=O)[O-])C[C@H]1O[C@@H](n2cnc3c(N)ncnc32)[C@H](O)[C@@H]1O
Right side:
- (11R)-methyl carlactonoate: CHEBI:194506; formula C20H26O5, charge 0; SMILES COC(=O)C(/C=C/C1=C(C)CCCC1(C)C)=C/O[C@H]1C=C(C)C(=O)O1
- S-adenosyl-L-homocysteine [S-adenosyl-L-homocysteine zwitterion]: CHEBI:57856; formula C14H20N6O5S, charge 0; SMILES Nc1ncnc2c1ncn2[C@@H]1O[C@H](CSCC[C@H]([NH3+])C(=O)[O-])[C@@H](O)[C@H]1O
Reaction SMILES (left to right): CC1=C[C@H](O/C=C(\C=C\C2=C(C)CCCC2(C)C)C(=O)[O-])OC1=O.C[S+](CC[C@H]([NH3+])C(=O)[O-])C[C@H]1O[C@@H](N2C=NC3=C2N=CN=C3N)[C@H](O)[C@@H]1O>>COC(=O)C(/C=C/C1=C(C)CCCC1(C)C)=C/O[C@H]1C=C(C)C(=O)O1.NC1=NC=NC2=C1N=CN2[C@@H]1O[C@H](CSCC[C@H]([NH3+])C(=O)[O-])[C@@H](O)[C@H]1O
Status: approved, chemically balanced.

Enzymes curated in Swiss-Prot (1 proteins, 1 organisms):
- Arabidopsis thaliana (Mouse-ear cress): CLAMT, Carlactonoate CLA methyltransferase (O23234; physiological direction left-to-right; experimental; PMID:34586497)

Literature: PMID:34586497

These participants make up RHEA:76103: (11R)-carlactonoate + S-adenosyl-L-methionine = (11R)-methyl carlactonoate + S-adenosyl-L-homocysteine
